Glutamic Acid
Homo sapiens, Comparative Toxicogenomics Database, MeSH D018698

Glutamic Acid results in increased activity of protein:
- ACHE, CASP3 (PMID 33617922)
- TRPM4 (PMID 25047048)

Glutamic Acid results in increased expression of protein:
- BAX, CASP3 (PMID 33617922)

Glutamic Acid results in decreased expression of protein:
- BCL2 (PMID 33617922)

Interactions in context:
- dihydroactinidiolide inhibits the reaction [Glutamic Acid results in increased activity of ACHE protein] (PMID 33617922)
- dihydroactinidiolide inhibits the reaction [Glutamic Acid results in increased expression of BAX protein] (PMID 33617922)
- dihydroactinidiolide inhibits the reaction [Glutamic Acid results in decreased expression of BCL2 protein] (PMID 33617922)
- dihydroactinidiolide inhibits the reaction [Glutamic Acid results in increased expression of CASP3 protein] (PMID 33617922)
- [Glutamic Acid co-treated with malic acid co-treated with Ubiquinone] inhibits the reaction [chromium hexavalent ion results in increased activity of CASP3 protein] (PMID 24732427)
- [Glutamic Acid co-treated with malic acid] inhibits the reaction [chromium hexavalent ion results in increased activity of CASP3 protein] (PMID 24732427)
- [GAD1 protein binds to Pyridoxal Phosphate] which binds to and results in increased metabolism of Glutamic Acid (PMID 35151785)
- [GAD2 protein binds to Pyridoxal Phosphate] which binds to and results in increased metabolism of Glutamic Acid (PMID 35151785)
- [dihydroactinidiolide co-treated with Glutamic Acid] results in increased expression of HMOX1 mRNA (PMID 33617922)
- [dihydroactinidiolide co-treated with Glutamic Acid] results in increased expression of NFE2L2 mRNA (PMID 33617922)
- [Glutamic Acid co-treated with asiatic acid] results in increased expression of PPARGC1A protein (PMID 22447225)
- 9-phenanthrol inhibits the reaction [Glutamic Acid results in increased activity of TRPM4 protein] (PMID 25047048)

Effects on cell and tissue processes:
- [Malathion results in increased alpha-amino acid metabolic process] which results in decreased abundance of Glutamic Acid, in Hep G2 Cells (PMID 30673264)
- [[Melatonin co-treated with ortho-topolin riboside] affects amino acid metabolic process] which affects the abundance of Glutamic Acid, in Lung, Cell Line, Tumor (PMID 38325522)
- [[Melatonin co-treated with ortho-topolin riboside] affects amino acid metabolic process] which results in decreased abundance of Glutamic Acid, in A549 Cells (PMID 38325522)
- [ortho-topolin riboside affects amino acid metabolic process] which affects the abundance of Glutamic Acid, in Lung, Cell Line, Tumor (PMID 35066937)
- [ortho-topolin riboside affects amino acid metabolic process] which results in decreased abundance of Glutamic Acid, in Lung, Cell Line (PMID 35066937)
- [ortho-topolin riboside affects amino acid metabolic process] which results in decreased abundance of Glutamic Acid, in A549 Cells (PMID 35066937)
- [ortho-topolin riboside affects amino acid metabolic process] which results in increased abundance of Glutamic Acid, in A549 Cells (PMID 35066937)
- [[Probenecid analog co-treated with Vinblastine] affects amino acid metabolic process] which results in decreased abundance of Glutamic Acid, in MCF-7 Cells (PMID 38101600)
- [sodium arsenite affects amino acid metabolic process] which results in increased abundance of Glutamic Acid, in Hep G2 Cells (PMID 38734222)
- asiatic acid inhibits the reaction [Glutamic Acid results in increased apoptotic chromosome condensation], in Neurons, Cell Line, Tumor (PMID 22447225)
- Glutamic Acid results in increased apoptotic chromosome condensation, in Neurons, Cell Line, Tumor (PMID 22447225)
- asiatic acid inhibits the reaction [Glutamic Acid results in increased apoptotic process], in Neurons, Cell Line, Tumor (PMID 22447225)
- [Glutamic Acid co-treated with malic acid] affects ATP metabolic process, in HeLa Cells (PMID 24732427)
- [[Glutamic Acid co-treated with malic acid] affects ATP metabolic process] which results in increased abundance of Adenosine Triphosphate, in HeLa Cells (PMID 24732427)
- [Glutamic Acid co-treated with malic acid co-treated with Ubiquinone] affects ATP metabolic process, in HeLa Cells (PMID 24732427)
- [[Glutamic Acid co-treated with malic acid co-treated with Ubiquinone] affects ATP metabolic process] which results in increased abundance of Adenosine Triphosphate, in HeLa Cells (PMID 24732427)
- [Glutamic Acid co-treated with malic acid co-treated with Ubiquinone] inhibits the reaction [[chromium hexavalent ion affects ATP metabolic process] which results in decreased abundance of Adenosine Triphosphate], in HeLa Cells (PMID 24732427)
- [Glutamic Acid co-treated with malic acid] inhibits the reaction [[chromium hexavalent ion affects ATP metabolic process] which results in decreased abundance of Adenosine Triphosphate], in HeLa Cells (PMID 24732427)
- Glutamic Acid results in increased calcium ion import, in Fetus, Brain, Neurons, Cells, Cultured (PMID 22885173)
- Dizocilpine Maleate inhibits the reaction [Glutamic Acid results in increased cell death], in Fetus, Brain, Neurons, Cells, Cultured (PMID 22885173)
- Glutamic Acid results in increased cell death, in Fetus, Brain, Neurons, Cells, Cultured (PMID 22885173)
- Glutamic Acid affects cellular calcium ion homeostasis, in Neurons (PMID 33713149)
- asiatic acid inhibits the reaction [Glutamic Acid results in decreased cellular metabolic process], in Neurons, Cell Line, Tumor (PMID 22447225)
- dihydroactinidiolide inhibits the reaction [Glutamic Acid results in decreased cellular metabolic process], in Neurons, Cell Line, Tumor (PMID 33617922)
- Glutamic Acid results in decreased cellular metabolic process, in Neurons, Cell Line, Tumor (PMID 22447225, 33617922)
- Liraglutide inhibits the reaction [[Pyruvaldehyde affects cellular metabolic process] which results in decreased abundance of Glutamic Acid], in Neural Stem Cells, Cell Line, Tumor (PMID 35985417)
- [Pyruvaldehyde affects cellular metabolic process] which results in decreased abundance of Glutamic Acid, in Neural Stem Cells, Cell Line, Tumor (PMID 35985417)
- [sodium arsenite affects cellular metabolic process] which results in decreased abundance of Glutamic Acid, in Colon, Cell Line, Tumor (PMID 36989763)
- [sodium arsenite affects cellular metabolic process] which results in increased abundance of Glutamic Acid, in Ureter, Epithelial Cells, Cell Line, Transformed (PMID 38977090)
- [Glutamic Acid co-treated with malic acid co-treated with Ubiquinone] inhibits the reaction [chromium hexavalent ion results in decreased cellular respiration], in HeLa Cells, Mitochondria (PMID 24732427)
- [Glutamic Acid co-treated with malic acid co-treated with Ubiquinone] results in increased cellular respiration, in HeLa Cells, Mitochondria (PMID 24732427)
- [Glutamic Acid co-treated with malic acid] inhibits the reaction [chromium hexavalent ion results in decreased cellular respiration], in HeLa Cells, Mitochondria (PMID 24732427)
- [Glutamic Acid co-treated with malic acid] results in increased cellular respiration, in HeLa Cells, Mitochondria (PMID 24732427)
- Glutamic Acid results in increased cellular response to DNA damage stimulus, in Fetus, Brain, Neurons, Cells, Cultured (PMID 22885173)
- CHD8 protein affects the reaction [[O,O-diethyl O-3,5,6-trichloro-2-pyridyl phosphate affects glutamate metabolic process] which results in increased abundance of Glutamic Acid], in Neural Stem Cells, Cell Line (PMID 34259569)
- [[Monocrotophos co-treated with perfluorooctanoic acid] affects glutamate metabolic process] which results in increased abundance of Glutamic Acid, in Astrocytes, Cell Line, Transformed (PMID 33569802)
- [O,O-diethyl O-3,5,6-trichloro-2-pyridyl phosphate affects glutamate metabolic process] which results in increased abundance of Glutamic Acid, in Neural Stem Cells, Cell Line (PMID 34259569)
- [perfluorooctanoic acid affects glutamate metabolic process] which results in increased abundance of Glutamic Acid, in Astrocytes, Cell Line, Transformed (PMID 33569802)
- [[Plasticizers co-treated with Cosmetics co-treated with Flame Retardants co-treated with perfluorooctanoic acid co-treated with Phytoestrogens] affects glutamate metabolic process] which affects the abundance of Glutamic Acid, in MCF-7 Cells (PMID 33325755)
- TXN protein inhibits the reaction [[Methamphetamine affects glutamate metabolic process] which results in increased abundance of Glutamic Acid], in Ventral Tegmental Area (PMID 32203791)
- TXN protein inhibits the reaction [[Methamphetamine affects glutamate metabolic process] which results in increased abundance of Glutamic Acid], in Nucleus Accumbens (PMID 32203791)
- [Kainic Acid affects glutamate secretion] which results in decreased secretion of Glutamic Acid, in Neuroglia, Cell Line, Tumor (PMID 32081049)
- SIRT4 protein inhibits the reaction [[Kainic Acid affects glutamate secretion] which results in decreased secretion of Glutamic Acid], in Neuroglia, Cell Line, Tumor (PMID 32081049)
- [Malathion results in increased glutamine family amino acid metabolic process] which affects the metabolism of Glutamic Acid, in Hep G2 Cells (PMID 30673264)
- [Niclosamide affects glutamine metabolic process] which results in decreased abundance of Glutamic Acid, in Neurons, Cell Line, Transformed, Intracellular Space (PMID 36318118)
- dihydroactinidiolide inhibits the reaction [[Glutamic Acid affects lipid catabolic process] which results in increased abundance of Malondialdehyde], in Neurons, Cell Line, Tumor (PMID 33617922)
- Glutamic Acid affects lipid catabolic process, in Neurons, Cell Line, Tumor (PMID 33617922)
- [Glutamic Acid affects lipid catabolic process] which results in increased abundance of Malondialdehyde, in Neurons, Cell Line, Tumor (PMID 33617922)
- [[Polystyrenes results in increased abundance of Microplastics] which affects metabolic process] which results in decreased abundance of Glutamic Acid, in Liver, Epithelial Cells, Cell Line, Transformed (PMID 38065500)
- Glutamic Acid results in increased negative regulation of cell population proliferation, in Hippocampus, Neurons (PMID 32016794)
- MIR200A mRNA inhibits the reaction [Glutamic Acid results in increased negative regulation of cell population proliferation], in Hippocampus, Neurons (PMID 32016794)
- Glutamic Acid promotes the reaction [[BDNF protein co-treated with GDNF protein co-treated with Cyclic AMP co-treated with TGFB3 protein co-treated with Ascorbic Acid] results in increased neuronal action potential], in Neural Stem Cells (PMID 33713149)
- Glutamic Acid results in increased positive regulation of neuron death, in Hippocampus, Neurons (PMID 32016794)
- MIR200A mRNA inhibits the reaction [Glutamic Acid results in increased positive regulation of neuron death], in Hippocampus, Neurons (PMID 32016794)
- [[Mustard Gas results in increased protein alkylation] which results in increased alkylation of TRPA1 protein] which results in increased alkylation of Glutamic Acid, in HEK293 Cells (PMID 36371551)
- dihydroactinidiolide inhibits the reaction [Glutamic Acid results in increased protein oxidation], in Neurons, Cell Line, Tumor (PMID 33617922)
- Glutamic Acid results in increased protein oxidation, in Neurons, Cell Line, Tumor (PMID 33617922)
- dihydroactinidiolide inhibits the reaction [[Glutamic Acid affects reactive nitrogen species metabolic process] which results in increased abundance of Nitrites], in Neurons, Cell Line, Tumor (PMID 33617922)
- Glutamic Acid affects reactive nitrogen species metabolic process, in Neurons, Cell Line, Tumor (PMID 33617922)
- [Glutamic Acid affects reactive nitrogen species metabolic process] which results in increased abundance of Nitrites, in Neurons, Cell Line, Tumor (PMID 33617922)
- asiatic acid inhibits the reaction [Glutamic Acid results in increased reactive oxygen species biosynthetic process], in Neurons, Cell Line, Tumor (PMID 22447225)
- Glutamic Acid results in increased reactive oxygen species biosynthetic process, in Neurons, Cell Line, Tumor (PMID 22447225)
- Glutamic Acid affects reactive oxygen species metabolic process, in Neurons, Cell Line, Tumor, Intracellular Space (PMID 33617922)
- [Glutamic Acid affects reactive oxygen species metabolic process] which results in increased abundance of Reactive Oxygen Species, in Neurons, Cell Line, Tumor, Intracellular Space (PMID 33617922)
- [Cantharidin affects regulation of cellular metabolic process] which results in decreased abundance of Glutamic Acid, in Hepatocytes, Cell Line (PMID 32726682)
- [epigallocatechin gallate affects regulation of cellular metabolic process] which results in decreased abundance of Glutamic Acid, in HT29 Cells (PMID 32512070)
- asiatic acid inhibits the reaction [Glutamic Acid affects regulation of mitochondrial membrane potential], in Neurons, Cell Line, Tumor (PMID 22447225)
- Glutamic Acid affects regulation of mitochondrial membrane potential, in Neurons, Cell Line, Tumor (PMID 22447225)
